Target: FAM81A
Organism: Homo sapiens
Identifier: Q8TBF8
Protein name: Protein FAM81A

Regulation collected from pathway and interaction resources:
- hsa-miR-1-3p targets the mRNA of FAM81A [miRecords; PMID 15685193]

Intercellular roles and location: intracellular